Curated chemical-gene interactions, Comparative Toxicogenomics Database
Organism: Mus musculus

Interactions in context:
- the compound inhibits the reaction [Lipopolysaccharides results in increased secretion of IL1B protein] (PMID 20848677)
- the compound inhibits the reaction [Lipopolysaccharides results in increased expression of NOS2 mRNA] (PMID 20848677)
- the compound inhibits the reaction [[Lipopolysaccharides results in increased expression of NOS2 protein] which results in increased chemical synthesis of Nitric Oxide] (PMID 20848677)
- the compound inhibits the reaction [Lipopolysaccharides results in increased expression of PTGS2 mRNA] (PMID 20848677)
- the compound inhibits the reaction [[Lipopolysaccharides results in increased expression of PTGS2 protein] which results in increased chemical synthesis of Dinoprostone] (PMID 20848677)

Compound: Carthamus yellow (MeSH C559739)
